Organism: Homo sapiens
Source: PhosphoSitePlus regulatory sites

Modified sites with a known effect (3):
- Y279 phosphorylation: AASKKTIyTYIMASR | function: molecular association, regulation | process: cell growth, altered | protein binding: SH2D1B (induced); SH2D1A (induced) | PMID 12928397
- Y296 phosphorylation: QPAESRIyDEILQSK | function: molecular association, regulation | protein binding: SH2D1B (effect not reported); Arg (effect not reported) | PMID 23322602
- Y316 phosphorylation: EEPVNTVySEVQFAD | function: molecular association, regulation | process: cell growth, altered | protein binding: SH2D1B (effect not reported); SH2D1B (induced); Arg (effect not reported) | PMID 12928397; 23322602

Protein: CD84 (CD84 molecule)
Protein type: Cell surface; Immunoglobulin superfamily; Membrane protein, integral; Motility/polarity/chemotaxis
UniProt: Q9UIB8
